Possible Homo sapiens genes, matched automatically to the figure's text: MYD88, TLR4, TNF, CCL2

Caption: Schematic diagram of the expression of inflammatory mediators induced by pathogen invasion. Liposaccharide (LPS) and Toll‐like receptor 4 (TLR4) are representatives of a concept that pathogens are recognized by a group of receptors called pattern recognition receptors (PRRs) that detect pathogen‐associated molecular patterns (PAMPs) or damage‐associated molecular patterns (DAMPs). After PRRs recongnize PAMPs or DAMPs, the NF‐𝛋B signaling pathway is activated through TLR or NLR, kinase cascades, I𝛋B degradation, and NF‐𝛋B nuclear translocation, resulting in production of inflammatory mediators. This process is considered to be a key mechanism initiating the systemic inflammatory response in sepsis
Paper: Sepsis: the evolution of molecular pathogenesis concepts and clinical management. Zhongxue Feng, et al. MedComm (2020). 2025 Mar;6(3). PMC11847631, F3
Pathway figure: Expression of inflammatory mediators induced by pathogen invasion
